2,5-Diamino-6-(5'-phosphoribosylamino)-4-pyrimidineone (cpd29703) in ModelSEED biochemistry

formula C9H15N5O8P, charge -1

Formed in:
- 3 H2O + GTP <=> PPi + Formate + H+ + 2,5-Diamino-6-(5'-phosphoribosylamino)-4-pyrimidineone (rxn30315)
Consumed in:
- H2O + 2,5-Diamino-6-(5'-phosphoribosylamino)-4-pyrimidineone <=> NH3 + 5-Amino-6--5-phosphoribosylaminouracil (rxn30309)